Pathway: tRNA-queuosine biosynthesis
Organism: Gloeothece citriformis (strain PCC 7424) (Cyanothece sp. (strain PCC 7424))

Class: tRNA modification

Member: NADPH-dependent 7-cyano-7-deazaguanine reductase, gene queF (PCC7424_3061), UniProt B7KBA7, EC 1.7.1.13
  7-aminomethyl-7-carbaguanine + 2 NADP(+) = 7-cyano-7-carbaguanine + 2 NADPH + 3 H(+) [RHEA:13409]
  Location: Cytoplasm
  Function: Catalyzes the NADPH-dependent reduction of 7-cyano-7-deazaguanine (preQ0) to 7-aminomethyl-7-deazaguanine (preQ1).
  Evidence for the pathway: by sequence model
